LIMK1 (Homo sapiens): relations recorded in PhosphoSitePlus

LIMK1 changes the state of CFL1 [PMID 8824278, 10436159, 10559936, 10613909, 10644754, 11018042 and 111 more].
LIMK1 controls phosphorylation of CFL1 [PMID 8824278, 10436159, 10559936, 10613909, 10644754, 11018042 and 110 more]; DSTN [PMID 7615564, 11171090, 11294912, 17081983, 18578522, 19362540 and 24 more].
LIMK1 has its phosphorylation controlled by AURKA [PMID 10559936, 10652353, 11784854, 15660133, 16219803, 16641196 and 19 more]; MAPK14 [PMID 16456544, 17192257, 18669648, 18691976, 18707149, 19369195 and 18 more]; MAPKAPK2 [PMID 16456544, 24719451, 27251275]; PAK1 [PMID 10559936, 10652353, 11276226, 11784854, 15660133, 16219803 and 18 more]; PAK4 [PMID 10559936, 10652353, 11784854, 15660133, 16219803, 16641196 and 16 more]; PAK6 [PMID 10559936, 10652353, 11784854, 15660133, 16219803, 16641196 and 16 more]; ROCK1 [PMID 10559936, 10652353, 11018042, 11784854, 12123613, 12778124 and 19 more].
LIMK1 has its state changed by ROCK1 [PMID 10559936, 10652353, 11018042, 11784854, 12034774, 12123613 and 21 more].